Arginine and Proline Metabolism in Escherichia coli O103:H2 str. 12009
Subsystem of iECO103_1326, a genome-scale metabolic model of Escherichia coli O103:H2 str. 12009. It holds 41 reactions and 40 genes.

1. Acetylornithine deacetylase, EC 3.5.1.16, 3.5.1.14
   N2-Acetyl-L-ornithine + H2O -> Acetate + Ornithine  (cytosol)
   Genes: argE [ECO103_4713]

2. Ornithine Decarboxylase, EC 4.1.1.17
   H+ + Ornithine -> CO2 + Putrescine  (cytosol)
   Genes: speC [ECO103_3548]

3. Putrescine Transaminase, EC 2.6.1.29, 2.6.1.82
   2-Oxoglutarate + Putrescine -> 4-Aminobutanal + L-Glutamate  (cytosol)
   Genes: ygjG [ECO103_3818]

4. Aminobutyraldehyde dehydrogenase, EC 1.2.1.19, 1.2.1.3, 1.2.1.-
   4-Aminobutanal + H2O + NAD+ -> 4-Aminobutanoate + 2 H+ + NADH  (cytosol)
   Genes: ydcW [ECO103_1574]

5. 4-aminobutyrate transaminase, EC 2.6.1.19
   4-Aminobutanoate + 2-Oxoglutarate -> L-Glutamate + Succinic semialdehyde  (cytosol)
   Genes: gabT [ECO103_3203] or puuE [ECO103_1466]

6. N-acetylglutamate synthase, EC 2.3.1.1
   Acetyl-CoA + L-Glutamate -> N-Acetyl-L-glutamate + CoA + H+  (cytosol)
   Genes: argA [ECO103_3377]

7. Acetylglutamate kinase, EC 2.7.2.8
   N-Acetyl-L-glutamate + ATP -> N-Acetyl-L-glutamyl 5-phosphate + ADP  (cytosol)
   Genes: argB [ECO103_4715]

8. N-acetyl-g-glutamyl-phosphate reductase, EC 1.2.1.38
   N-Acetyl-L-glutamate 5-semialdehyde + NADP+ + Phosphate <-> N-Acetyl-L-glutamyl 5-phosphate + H+ + NADPH  (cytosol)
   Genes: argC [ECO103_4714]

9. Acetylornithine transaminase, EC 2.6.1.11
   N2-Acetyl-L-ornithine + 2-Oxoglutarate <-> N-Acetyl-L-glutamate 5-semialdehyde + L-Glutamate  (cytosol)
   Genes: astC [ECO103_1941] or argD [ECO103_4078]

10. N-acetylornithine deacetylase
   N-Acetyl-L-glutamate 5-semialdehyde + H2O -> Acetate + L-Glutamate 5-semialdehyde  (cytosol)
   Genes: argE [ECO103_4713]

11. L-glutamate 5-semialdehyde dehydratase (spontaneous)
   L-Glutamate 5-semialdehyde -> 1-Pyrroline-5-carboxylate + H2O + H+  (cytosol)
   Genes: none (spontaneous)

12. 1-pyrroline-5-carboxylate dehydrogenase, EC 1.5.1.12, 1.2.1.88
   1-Pyrroline-5-carboxylate + 2 H2O + NAD+ -> L-Glutamate + H+ + NADH  (cytosol)
   Genes: putA [ECO103_1060]

13. Glutamate 5-kinase, EC 2.7.2.11
   ATP + L-Glutamate -> ADP + L-Glutamate 5-phosphate  (cytosol)
   Genes: proB [ECO103_0257]

14. Glutamate-5-semialdehyde dehydrogenase, EC 1.2.1.41
   L-Glutamate 5-phosphate + H+ + NADPH -> L-Glutamate 5-semialdehyde + NADP+ + Phosphate  (cytosol)
   Genes: proA [ECO103_0258]

15. 2-keto-4-methylthiobutyrate transamination, EC 2.6.1.57, 2.6.1.5
   2-keto-4-methylthiobutyrate + L-Glutamate -> 2-Oxoglutarate + L-Methionine  (cytosol)
   Genes: tyrB [ECO103_4803]

16. Succinylornithine transaminase, EC 2.6.1.81
   2-Oxoglutarate + N2-Succinyl-L-ornithine -> L-Glutamate + N2-Succinyl-L-glutamate 5-semialdehyde  (cytosol)
   Genes: astC [ECO103_1941]

17. Succinylglutamic semialdehyde dehydrogenase, EC 1.2.1.71
   H2O + NAD+ + N2-Succinyl-L-glutamate 5-semialdehyde -> 2 H+ + NADH + N2-Succinyl-L-glutamate  (cytosol)
   Genes: astD [ECO103_1939]

18. Succinylglutamate desuccinylase, EC 3.5.1.96
   H2O + N2-Succinyl-L-glutamate -> L-Glutamate + Succinate  (cytosol)
   Genes: astE [ECO103_1937]

19. Pyrroline-5-carboxylate reductase, EC 1.5.1.2
   1-Pyrroline-5-carboxylate + 2 H+ + NADPH -> NADP+ + L-Proline  (cytosol)
   Genes: proC [ECO103_0361]

20. Proline dehydrogenase, EC 1.5.-.-, 1.5.99.8
   FAD + L-Proline -> 1-Pyrroline-5-carboxylate + FADH2 + H+  (cytosol)
   Genes: putA [ECO103_1060]

21. Gamma-hydroxybutyrate dehydrogenase (NADH), EC 1.1.1.61
   H+ + NADH + Succinic semialdehyde <-> Gamma-hydroxybutyrate + NAD+  (cytosol)
   Genes: yihU [ECO103_4289]

22. Succinate-semialdehyde dehydrogenase (NAD), EC 1.2.1.16, 1.2.1.24
   H2O + NAD+ + Succinic semialdehyde -> 2 H+ + NADH + Succinate  (cytosol)
   Genes: yneI [ECO103_1655]

23. Succinate-semialdehyde dehydrogenase (NADP), EC 1.2.1.79, 1.2.1.16
   H2O + NADP+ + Succinic semialdehyde -> 2 H+ + NADPH + Succinate  (cytosol)
   Genes: gabD [ECO103_3202] or yneI [ECO103_1655]

24. Spermidine synthase, EC 2.5.1.16
   S-Adenosylmethioninamine + Putrescine -> 5-Methylthioadenosine + H+ + Spermidine  (cytosol)
   Genes: speE [ECO103_0121]

25. Methylthioadenosine nucleosidase, EC 3.2.2.9, 3.2.2.16
   5-Methylthioadenosine + H2O -> 5-Methylthio-D-ribose + Adenine  (cytosol)
   Genes: pfs [ECO103_0159]

26. Glutathionylspermidine synthetase, EC 6.3.1.8, 6.3.1.9
   ATP + Reduced glutathione + Spermidine -> ADP + Glutathionylspermidine + H+ + Phosphate  (cytosol)
   Genes: gss [ECO103_3672]

27. Glutathionylspermidine amidase, EC 3.5.1.-, 3.5.1.78
   Glutathionylspermidine + H2O -> Reduced glutathione + Spermidine  (cytosol)
   Genes: gss [ECO103_3672]

28. Spermidine acetyltransferase, EC 2.3.1.57
   Acetyl-CoA + Spermidine -> N1-Acetylspermidine + CoA + H+  (cytosol)
   Genes: speG [ECO103_1723]

29. Spermidine acetyltransferase (N8), EC 2.6.1.29, 2.3.1.57
   Acetyl-CoA + Spermidine -> CoA + H+ + N8-Acetylspermidine  (cytosol)
   Genes: speG [ECO103_1723]

30. Ornithine carbamoyltransferase, EC 2.1.3.3
   Carbamoyl phosphate + Ornithine <-> L-Citrulline + H+ + Phosphate  (cytosol)
   Genes: argI [ECO103_5050]

31. Argininosuccinate synthase, EC 6.3.4.5
   L-Aspartate + ATP + L-Citrulline -> AMP + N(omega)-(L-Arginino)succinate + H+ + Diphosphate  (cytosol)
   Genes: argG [ECO103_3920]

32. Argininosuccinate lyase, EC 4.3.2.1
   N(omega)-(L-Arginino)succinate <-> L-Arginine + Fumarate  (cytosol)
   Genes: argH [ECO103_4716]

33. Arginine decarboxylase, EC 4.1.1.19
   L-Arginine + H+ -> Agmatine + CO2  (cytosol)
   Genes: adiA [ECO103_4869]

34. Agmatinase, EC 3.5.3.11
   Agmatine + H2O -> Putrescine + Urea  (cytosol)
   Genes: speB [ECO103_3517]

35. Arginine succinyltransferase, EC 2.3.1.109
   L-Arginine + Succinyl-CoA -> CoA + H+ + N2-Succinyl-L-arginine  (cytosol)
   Genes: astA [ECO103_1940]

36. Succinylarginine dihydrolase, EC 3.5.3.23
   2 H2O + 2 H+ + N2-Succinyl-L-arginine -> CO2 + 2 Ammonium + N2-Succinyl-L-ornithine  (cytosol)
   Genes: astB [ECO103_1938]

37. Adenosylmethionine decarboxylase, EC 4.1.1.50
   S-Adenosyl-L-methionine + H+ -> S-Adenosylmethioninamine + CO2  (cytosol)
   Genes: speD [ECO103_0120]

38. Aminopropylcadaverine synthase, EC 2.5.1.16
   1,5-Diaminopentane + S-Adenosylmethioninamine -> 5-Methylthioadenosine + H+ + N-3-aminopropyl-1,5-diaminopentane  (cytosol)
   Genes: speE [ECO103_0121]

39. Arginine decarboxylase, EC 4.1.1.19
   L-Arginine + H+ -> Agmatine + CO2  (periplasm)
   Genes: speA [ECO103_3518]

40. Aminopeptidase (pro-gly)
   H2O + L-Prolinylglycine -> Glycine + L-Proline  (cytosol)
   Genes: pepA [ECO103_5056] or pepD [ECO103_0252] or pepB [ECO103_3040] or pepN [ECO103_0977]

41. Carbamoyl-phosphate synthase (glutamine-hydrolysing), EC 6.3.5.5
   2 ATP + L-Glutamine + H2O + Bicarbonate -> 2 ADP + Carbamoyl phosphate + L-Glutamate + 2 H+ + Phosphate  (cytosol)
   Genes: carA [ECO103_0033] and carB [ECO103_0034]